2 reactions in ModelSEED biochemistry, ordered through shared intermediates.

1. Acetyl-CoA + L-Serine <=> CoA + O-Acetyl-L-serine
  acetyl-CoA:L-serine O-acetyltransferase, rxn00423; EC 2.3.1.30; dG'0 -1.6 +/- 0.0 kcal/mol (openTECR)
2. H2S + O-Acetyl-L-serine => Acetate + L-Cysteine
  O3-acetyl-L-serine:hydrogen-sulfide 2-amino-2-carboxyethyltransferase, rxn00649; EC 2.5.1.47, 2.5.1.65

The MetaCyc pathway above is L-cysteine biosynthesis I.
Classes: L-cysteine Biosynthesis; Sulfur Compound Metabolism; Proteinogenic Amino Acid Biosynthesis; Inorganic Nutrient Metabolism; Amino Acid Biosynthesis; Degradation/Utilization/Assimilation
Contained in: superpathway of sulfate assimilation and cysteine biosynthesis